MNXR173639: R09057

Reaction: diphosphate (MNXM11) + 3 NADP(+) (MNXM5) + (7R,8Z)-bacteriochlorophyll b (MNXM731679) = 3 H(+) (MNXM1) + Bacteriochlorophyllide b (MNXM726546) + (2E,6E,10E)-geranylgeranyl diphosphate (MNXM728266) + 3 NADPH (MNXM738702)
Mass and charge balanced.
Compounds:
- diphosphate (MNXM11; chebi:33019), HO7P2, charge -3, SMILES [H]OP(=O)([O-])OP(=O)([O-])[O-]
- NADP(+) (MNXM5; chebi:58349), C21H25N7O17P3, charge -3, SMILES NC(=O)C1=CC=C[N+]([C@@H]2O[C@H](COP(=O)([O-])OP(=O)([O-])OC[C@H]3O[C@@H](N4C=NC5=C4N=CN=C5N)[C@H](OP(=O)([O-])[O-])[C@@H]3O)[C@@H](O)[C@H]2O)=C1
- (7R,8Z)-bacteriochlorophyll b (MNXM731679; chebi:30034), C55H72MgN4O6, charge 0, SMILES C/C=C1\C2=N/C(=C\C3=C(C(C)=O)C(C)=C4/C=C5\N=C(C6=C7C(=C(C)/C(=C/2)N7[Mg]N43)C(=O)[C@@H]6C(=O)OC)[C@@H](CCC(=O)OC/C=C(\C)CCC[C@H](C)CCC[C@H](C)CCCC(C)C)[C@@H]5C)[C@@H]1C
- H(+) (MNXM1; mnx:PROTON), H, charge 1, SMILES [H+]
- Bacteriochlorophyllide b (MNXM726546; chebi:81547), C35H34MgN4O6, charge 0, SMILES C/C=C1\C2=N/C(=C\C3=C(C(C)=O)C(C)=C4/C=C5\N=C(C6=C7C(=C(C)/C(=C/2)N7[Mg]N43)C(=O)[C@@H]6C(=O)OC)[C@@H](CCC(=O)O)[C@@H]5C)C1C
- (2E,6E,10E)-geranylgeranyl diphosphate (MNXM728266; chebi:58756), C20H33O7P2, charge -3, SMILES CC(C)=CCC/C(C)=C/CC/C(C)=C/CC/C(C)=C/COP(=O)([O-])OP(=O)([O-])[O-]
- NADPH (MNXM738702; chebi:57783), C21H26N7O17P3, charge -4, SMILES NC(=O)C1=CN([C@@H]2O[C@H](COP(=O)([O-])OP(=O)([O-])OC[C@H]3O[C@@H](N4C=NC5=C4N=CN=C5N)[C@H](OP(=O)([O-])[O-])[C@@H]3O)[C@@H](O)[C@H]2O)C=CC1

The same reaction in each source database:
- ModelSEED rxn15927 (R09057): 3 NADPH + 4 H+ + Geranylgeranyl diphosphate + Bacteriochlorophyllide b = 3 NADP + PPi + Bacterio-chlorophyll b
